A lipid-related gene of Mus musculus (LIPID MAPS Proteome Database).

Summary: Calcium-dependent membrane-binding proteins may regulate molecular events at the interface of the cell membrane and cytoplasm. This gene is one of several genes that encodes a calcium-dependent protein containing two N-terminal type II C2 domains and an integrin A domain-like sequence in the C-terminus. [provided by RefSeq, Jul 2008]
Function: May function in membrane trafficking. Exhibits calcium- dependent phospholipid binding properties (By similarity). {ECO:0000250}.
Similarity: Belongs to the copine family. {ECO:0000305}.
Similarity: Contains 1 VWFA domain. {ECO:0000305}.
Similarity: Contains 2 C2 domains. {ECO:0000255 PROSITE- ProRule:PRU00041}.
GO function: poly(A) RNA binding (IEA); protein serine/threonine kinase activity (ISS)
GO component: cytosol (ISS); extracellular vesicular exosome (IEA)
Domains: C2 domain; Copine; von Willebrand factor, type A

This is Cpne3, copine III (Mus musculus).